# early B-cell factor
KEGG ortholog K09103
Symbol: EBF, COE

## Diseases
  Hypotonia, ataxia, and delayed development syndrome (H02378)

## Functional classification
  KEGG Orthology (KO) > Brite Hierarchies > Protein families: genetic information processing > Transcription factors
  Transcription factors > Eukaryotic type > Basic helix-loop-helix (bHLH) > HLH domain only

## Genes in model organisms
  Homo sapiens (human): EBF1, EBF3, EBF4, EBF2
  Mus musculus (house mouse): Ebf1, Ebf2, Ebf3, Ebf4
  Drosophila melanogaster (fruit fly): 2R:complement(14772650..>14807061) kn
  Caenorhabditis elegans (nematode): unc-3
  Rattus norvegicus (rat): Ebf1, Ebf2, Ebf3, Ebf4
  Danio rerio (zebrafish): 100537342, ebf2, ebf1b, ebf1a, ebf3a

## References
  Wang SS et al. The characterization of the Olf-1/EBF-like HLH transcription factor family: implications in olfactory gene regulation and neuronal development. J Neurosci 17:4149-58 (1997) PMID:9151732
